CSH2 (chorionic somatomammotropin hormone 2)
Signalling relations curated in SPIKE. Organism: Homo sapiens.

Interacts with: SMAD9 (Y2H) [PMID 15231748]; SMAD3 (IP) [PMID 16189514]; SMAD2 (Y2H) [PMID 15231748]; SMAD4 (Y2H) [PMID 15231748]; PTPN12 (Y2H) [PMID 15231748]